MIR8052 (Homo sapiens): relations recorded in Comparative Toxicogenomics Database

MIR8052 is affected by chromium(6+) [PMID 35101437].